# Deoxyribonucleotide
KEGG compound C00608

Properties:
Formula: C5H10O6PR

Cross-references:
PubChem: 3883
